Pyrimidine catabolism: reactions of human microbiome metabolites

Source: MiMeDB, the Microbial Metabolites Database

Reactions (main precursor => main product):
Deoxyribose 1-phosphate => Deoxyribose; type: 2-deoxy-d-ribose 1-phosphate phosphorylase; found in 1 microbe; source VMH